Possible Homo sapiens genes, matched automatically to the figure's text: NDUFA13, GSC, FOXM1, ALKBH5, METTL14, METTL3, NANOG, ASB2, RARA, FTO, ELF3, EGFR
Possible Mus musculus genes, matched automatically to the figure's text: Gsc, Foxm1, Alkbh5, Mettl14, Zfp217, Mettl3, Nanog, Asb2, Rara, Fto, Elf3, Egfr

Caption: Links between m6A regulation and cancerSchematic representation of m6A pathway components and targets involved in cancer progression. Blue lines represent methylation, red lines represent demethylation and green lines indicate m6A reader proteins. A.FOXM1-AS promotes interaction of ALKBH5 with FOXM1. HuR interacts with demethylated FOXM1 pre-mRNA and enhances expression of FOXM1. B. Downregulation of METTL14 disrupts miRNA processing. C. Over-expression of FTO driven by leukemic oncogenic proteins leads to downregulation of target genes. D. Hypoxia leads to upregulation of ALKBH5 and ZFP217, resulting in loss of m6A levels in NANOG mRNA. E. METTL3 promotes translation of mRNA targets in the cytoplasm. ALKBH5, alkB homolog 5; ASB2, ankyrin repeat and SOCS box containing 2; atRA, all-trans-retinoic acid; BCSC, breast cancer stem cell; EGFR, epidermal growth factor receptor; eIF3, eukaryotic initiation factor 3; FOXM1, forkhead box M1; FOXM1-AS, FOXM1 antisense transcript; GSC, glioblastoma stem-like cell; HCC, hepatocellular carcinoma; HIF1α, hypoxia-inducible factor 1α; HuR, human antigen R; LCC, lung cancer cell; METTL3, methyltransferase like 3; RARA, retinoic acid receptor alpha; TAZ, tafazzin; ZFP217, zinc finger protein 217.
Paper: The RNA Modification N6-methyladenosine and Its Implications in Human Disease. Pedro J. Batista. Genomics Proteomics Bioinformatics. 2017 Jun;15(3):154-163. PMC5487527, F2
Pathway figure: Links between m6A regulation and cancerSchematic representation of m6A pathway components and targets involved in cancer progression
